Reaction: H(+) + Methylacetoacetic acid + NADPH = NADP(+) + Methyl 3-hydroxybutyrate
Mass and charge balanced.

The same reaction in each source database:
- SABIO-RK: H+ + NADPH + Methyl acetoacetate = NADP+ + Methyl 3-hydroxybutanoate

Names: alcohol dehydrogenase (NADP(+))
EC numbers: 1.1.1.2 (alcohol dehydrogenase (NADP(+)))
Source identifiers: SABIO-RK 12701
MetaNetX MNXR131456
